Reaction: Pyruvate + ATP <-> Phosphoenolpyruvate + ADP (SABIO-RK) (part 8 of 10)

Saccharomyces cerevisiae: pyruvate kinase (EC 2.7.1.40), PCK1 (P10963). Source: Mutation Arg336 to Lys in Saccharomyces cerevisiae phosphoenolpyruvate carboxykinase originates an enzyme with increased oxaloacetate decarboxylase activity (PMID 11277994).
  ADP + Phosphoenolpyruvate => Pyruvate + ATP; cofactor Mn2+; rate law Michaelis-Menten; recombinant; pH 6.6, 30 °C; Km(ADP) 0.000151 ± 2e-05 M, Vmax 1.333e-05 ± 1.667e-07 mol s^-1 g^-1, concentration(ADP) 4e-05 to 0.00056 M, concentration(Mn2+) 0.002 M, concentration(Phosphoenolpyruvate) 0.0025 M
  ADP + Phosphoenolpyruvate => Pyruvate + ATP; cofactor Mn2+; concentration(Phosphoenolpyruvate) 0.0025 M, Vmax 1.183e-05 ± 4e-06 mol s^-1 g^-1, Km(ADP) 0.000244 ± 3e-05 M, concentration(Mn2+) 0.002 M, concentration(ADP) 4e-05 to 0.00056 M
  ADP + Phosphoenolpyruvate => ATP + Pyruvate; cofactor Mn2+; concentration(Phosphoenolpyruvate) 0.0025 M, concentration(ADP) 4e-05 to 0.00056 M, Km(ADP) 8e-05 ± 1.1e-05 M, concentration(Mn2+) 0.002 M, Vmax 1e-06 ± 1.667e-07 mol s^-1 g^-1
  ADP + Phosphoenolpyruvate => Pyruvate + ATP; cofactor Mn2+; rate law Michaelis-Menten; recombinant; pH 6.6, 30 °C; Km(Phosphoenolpyruvate) 0.000135 ± 2.8e-05 M, concentration(Phosphoenolpyruvate) 5e-05 to 0.00068 M, concentration(Mn2+) 0.002 M, Vmax 1.333e-05 ± 1.667e-07 mol s^-1 g^-1, concentration(ADP) 0.00125 M
  ADP + Phosphoenolpyruvate => ATP + Pyruvate; cofactor Mn2+; concentration(ADP) 0.00125 M, Km(Phosphoenolpyruvate) 0.00017 ± 1e-05 M, concentration(Phosphoenolpyruvate) 5e-05 to 0.00068 M, concentration(Mn2+) 0.002 M, Vmax 1.183e-05 ± 4e-06 mol s^-1 g^-1
  ADP + Phosphoenolpyruvate => Pyruvate + ATP; cofactor Mn2+; concentration(ADP) 0.00125 M, concentration(Mn2+) 0.002 M, Km(Phosphoenolpyruvate) 0.000215 ± 3.9e-05 M, Vmax 1e-06 ± 1.667e-07 mol s^-1 g^-1, concentration(Phosphoenolpyruvate) 5e-05 to 0.00068 M
Saccharomyces cerevisiae: pyruvate kinase (EC 2.7.1.40), PYK2 (P52489).
  ADP + Phosphoenolpyruvate => Pyruvate + ATP; activated by D-Fructose 1,6-bisphosphate; concentration(Pyruvate) 0.002108 M, concentration(Phosphoenolpyruvate) 0.00061 M, Km(ADP) 0.0003 M, Km(Pyruvate) 0.021 M, Keq 6500, concentration(ADP) 0.00129 M, Ki(ATP) 0.0093 M, concentration(unknown compound) 6.07e-06 M, Km(ATP) 0.0015 M, concentration(D-Fructose 1,6-bisphosphate) 0.004583 M, Km(Phosphoenolpyruvate) 0.00019 M, kcat 0 s^-1, concentration(ATP) 0.00429 M, Km(D-Fructose 1,6-bisphosphate) 0.0002 M, unknown 100
Saccharomyces cerevisiae: pyruvate kinase (EC 2.7.1.40), PYK2 (P52489). Source: Characterization of a glucose-repressed pyruvate kinase (Pyk2p) in Saccharomyces cerevisiae that is catalytically insensitive to fructose-1,6-bisphosphate (PMID 9139918).
  Phosphoenolpyruvate + ADP => ATP + Pyruvate; pH 7, 30 °C; Km(Phosphoenolpyruvate) 0.0007 M, concentration(Phosphoenolpyruvate) 0 to 0.002 M, Vmax 6.4e-05 katal g^-1, concentration(ADP) 0.002 M
  Phosphoenolpyruvate + ADP => Pyruvate + ATP; activated by Fructose 1,6-bisphosphate; pH 7, 30 °C; Km(Phosphoenolpyruvate) 0.0004 M, Vmax 8.634e-05 katal g^-1, concentration(ADP) 0.002 M, concentration(Fructose 1,6-bisphosphate) 0.001 M, concentration(Phosphoenolpyruvate) 0 to 0.002 M
Saccharomyces cerevisiae: pyruvate kinase (EC 2.7.1.40), PYK2 (P52489), CDC19 (P00549). Source: Characterization of a glucose-repressed pyruvate kinase (Pyk2p) in Saccharomyces cerevisiae that is catalytically insensitive to fructose-1,6-bisphosphate (PMID 9139918).
  ADP + Phosphoenolpyruvate => Pyruvate + ATP; activated by Fructose 1,6-bisphosphate; Vmax 7.75e-05 katal g^-1, concentration(ADP) 0.002 M, concentration(Fructose 1,6-bisphosphate) 0.001 M, concentration(Phosphoenolpyruvate) 0.002 M
Saccharomyces pastorianus: pyruvate kinase (EC 2.7.1.40). Source: Allosteric kinetics of pyruvate kinase of Saccharomyces carlsbergensis (PMID 4737474).
  ADP + Phosphoenolpyruvate => ATP + Pyruvate; rate law Hill Cooperativity; pH 7, 25 °C; S_half(Phosphoenolpyruvate) 0.0029 ± 6.4e-05 M, Vmax 0.001467 ± 1.467e-06 katal g^-1, concentration(Phosphoenolpyruvate) 0 to 0.03 M, concentration(ADP) 0.01 M, Hill coefficient(Phosphoenolpyruvate) 2.46 ± 0.037
  Phosphoenolpyruvate + ADP => ATP + Pyruvate; activated by Fructose 1,6-bisphosphate; rate law Hill Cooperativity; pH 7, 25 °C; concentration(Fructose 1,6-bisphosphate) 5e-05 M, concentration(Phosphoenolpyruvate) 0 to 0.03 M, Hill coefficient(Phosphoenolpyruvate) 2.43 ± 0.049, Vmax 0.001417 ± 8.5e-06 katal g^-1, concentration(ADP) 0.01 M, S_half(Phosphoenolpyruvate) 0.0023 ± 0.000115 M
  Phosphoenolpyruvate + ADP => ATP + Pyruvate; activated by Fructose 1,6-bisphosphate; rate law Hill Cooperativity; pH 7, 25 °C; Hill coefficient(Phosphoenolpyruvate) 2.4 ± 0.072, concentration(Phosphoenolpyruvate) 0 to 0.03 M, concentration(Fructose 1,6-bisphosphate) 7.5e-05 M, S_half(Phosphoenolpyruvate) 0.0022 ± 6.6e-05 M, concentration(ADP) 0.01 M, Vmax 0.0014 ± 1.4e-05 katal g^-1
  Phosphoenolpyruvate + ADP => ATP + Pyruvate; activated by Fructose 1,6-bisphosphate; rate law Hill Cooperativity; pH 7, 25 °C; concentration(ADP) 0.01 M, concentration(Phosphoenolpyruvate) 0 to 0.03 M, Hill coefficient(Phosphoenolpyruvate) 2.4 ± 0.048, concentration(Fructose 1,6-bisphosphate) 0.000125 M, S_half(Phosphoenolpyruvate) 0.00168 ± 5e-05 M, Vmax 0.00135 ± 1.35e-05 katal g^-1
  Phosphoenolpyruvate + ADP => ATP + Pyruvate; activated by Fructose 1,6-bisphosphate; rate law Hill Cooperativity; pH 7, 25 °C; Hill coefficient(Phosphoenolpyruvate) 2.26 ± 0.068, concentration(ADP) 0.01 M, concentration(Phosphoenolpyruvate) 0 to 0.03 M, concentration(Fructose 1,6-bisphosphate) 0.00025 M, Vmax 0.0014 ± 1.4e-05 katal g^-1, S_half(Phosphoenolpyruvate) 0.00114 ± 3.4e-05 M
  ADP + Phosphoenolpyruvate => Pyruvate + ATP; activated by Fructose 1,6-bisphosphate; rate law Hill Cooperativity; pH 7, 25 °C; concentration(Fructose 1,6-bisphosphate) 0.0005 M, concentration(Phosphoenolpyruvate) 0 to 0.03 M, Vmax 0.001417 ± 1.417e-05 katal g^-1, concentration(ADP) 0.01 M, Hill coefficient(Phosphoenolpyruvate) 2 ± 0.04, S_half(Phosphoenolpyruvate) 0.00078 ± 2.3e-05 M
  ADP + Phosphoenolpyruvate => Pyruvate + ATP; activated by Fructose 1,6-bisphosphate; rate law Hill Cooperativity; pH 7, 25 °C; Hill coefficient(Phosphoenolpyruvate) 1.73 ± 0.036, Vmax 0.001367 ± 9.567e-06 katal g^-1, concentration(ADP) 0.01 M, concentration(Fructose 1,6-bisphosphate) 0.001 M, concentration(Phosphoenolpyruvate) 0 to 0.03 M, S_half(Phosphoenolpyruvate) 0.00045 ± 1.4e-05 M
  Phosphoenolpyruvate + ADP => ATP + Pyruvate; activated by Fructose 1,6-bisphosphate; rate law Hill Cooperativity; pH 7, 25 °C; S_half(Phosphoenolpyruvate) 0.00028 ± 1.4e-05 M, Hill coefficient(Phosphoenolpyruvate) 1.4 ± 0.07, concentration(ADP) 0.01 M, concentration(Phosphoenolpyruvate) 0 to 0.03 M, concentration(Fructose 1,6-bisphosphate) 0.002 M, Vmax 0.0015 ± 1.5e-05 katal g^-1
  Phosphoenolpyruvate + ADP => Pyruvate + ATP; activated by Fructose 1,6-bisphosphate; rate law Hill Cooperativity; pH 7, 25 °C; S_half(Phosphoenolpyruvate) 0.00022 ± 9e-06 M, Hill coefficient(Phosphoenolpyruvate) 1.18 ± 0.035, concentration(ADP) 0.01 M, concentration(Phosphoenolpyruvate) 0 to 0.03 M, Vmax 0.001617 ± 1.132e-05 katal g^-1, concentration(Fructose 1,6-bisphosphate) 0.005 M
  Phosphoenolpyruvate + ADP => Pyruvate + ATP; activated by Fructose 1,6-bisphosphate; rate law Hill Cooperativity; pH 7, 25 °C; concentration(ADP) 0.01 M, concentration(Fructose 1,6-bisphosphate) 0.01 M, S_half(Phosphoenolpyruvate) 0.00021 ± 8e-06 M, Vmax 0.0016 ± 1.44e-05 katal g^-1, concentration(Phosphoenolpyruvate) 0 to 0.03 M, Hill coefficient(Phosphoenolpyruvate) 1.07 ± 0.021
  ADP + Phosphoenolpyruvate => ATP + Pyruvate; activated by Fructose 1,6-bisphosphate; rate law Hill Cooperativity; pH 7, 25 °C; concentration(Fructose 1,6-bisphosphate) 0.015 M, S_half(Phosphoenolpyruvate) 0.0002 ± 1.4e-05 M, concentration(ADP) 0.01 M, concentration(Phosphoenolpyruvate) 0 to 0.03 M, Vmax 0.00165 ± 4.95e-06 katal g^-1, Hill coefficient(Phosphoenolpyruvate) 1.06 ± 0.022
  Phosphoenolpyruvate + ADP => Pyruvate + ATP; rate law Hill Cooperativity; pH 7, 25 °C; concentration(Phosphoenolpyruvate) 0 to 0.03 M, Vmax 0.001367 ± 5.467e-06 katal g^-1, S_half(Phosphoenolpyruvate) 0.00299 ± 0.000105 M, concentration(ADP) 0.01 M, Hill coefficient(Phosphoenolpyruvate) 2.45 ± 0.047
  ADP + Phosphoenolpyruvate => ATP + Pyruvate; rate law Hill Cooperativity; pH 7, 25 °C; S_half(Phosphoenolpyruvate) 0.0033 ± 0.000165 M, concentration(Phosphoenolpyruvate) 0 to 0.03 M, Hill coefficient(Phosphoenolpyruvate) 2.42 ± 0.121, concentration(ATP) 0.0004 M, concentration(ADP) 0.01 M, Vmax 0.001517 ± 4.55e-06 katal g^-1
  ADP + Phosphoenolpyruvate => ATP + Pyruvate; rate law Hill Cooperativity; pH 7, 25 °C; Vmax 0.001517 ± 3.033e-05 katal g^-1, concentration(Phosphoenolpyruvate) 0 to 0.03 M, concentration(ATP) 0.001 M, concentration(ADP) 0.01 M, Hill coefficient(Phosphoenolpyruvate) 2.4 ± 0.12, S_half(Phosphoenolpyruvate) 0.0036 ± 0.00018 M
  ADP + Phosphoenolpyruvate => ATP + Pyruvate; rate law Hill Cooperativity; pH 7, 25 °C; Hill coefficient(Phosphoenolpyruvate) 2.42 ± 0.194, concentration(ADP) 0.01 M, Vmax 0.001433 ± 1.433e-05 katal g^-1, concentration(ATP) 0.002 M, S_half(Phosphoenolpyruvate) 0.004 ± 0.0002 M, concentration(Phosphoenolpyruvate) 0 to 0.03 M
  Phosphoenolpyruvate + ADP => ATP + Pyruvate; rate law Hill Cooperativity; pH 7, 25 °C; Hill coefficient(Phosphoenolpyruvate) 2.4 ± 0.192, concentration(ATP) 0.0048 M, concentration(Phosphoenolpyruvate) 0 to 0.03 M, Vmax 0.001417 ± 5.667e-06 katal g^-1, S_half(Phosphoenolpyruvate) 0.0044 ± 0.000132 M, concentration(ADP) 0.01 M
  Phosphoenolpyruvate + ADP => ATP + Pyruvate; rate law Hill Cooperativity; pH 7, 25 °C; concentration(ADP) 0.01 M, concentration(ATP) 0.00993 M, Hill coefficient(Phosphoenolpyruvate) 2.37 ± 0.071, concentration(Phosphoenolpyruvate) 0 to 0.03 M, S_half(Phosphoenolpyruvate) 0.0061 ± 0.000183 M, Vmax 0.001283 ± 1.283e-05 katal g^-1
  Phosphoenolpyruvate + ADP => ATP + Pyruvate; rate law Hill Cooperativity; pH 7, 25 °C; concentration(ADP) 0.01 M, concentration(Phosphoenolpyruvate) 0 to 0.03 M, Hill coefficient(Phosphoenolpyruvate) 2.24 ± 0.112, Vmax 0.001183 ± 1.538e-05 katal g^-1, concentration(ATP) 0.015 M, S_half(Phosphoenolpyruvate) 0.0086 ± 0.000215 M
  Phosphoenolpyruvate + ADP => Pyruvate + ATP; rate law Hill Cooperativity; pH 7, 25 °C; Vmax 0.001383 ± 5.118e-05 katal g^-1, concentration(ADP) 0.01 M, concentration(ATP) 0.0201 M, concentration(Phosphoenolpyruvate) 0 to 0.03 M, S_half(Phosphoenolpyruvate) 0.0135 ± 0.000338 M, Hill coefficient(Phosphoenolpyruvate) 2 ± 0.04
  Phosphoenolpyruvate + ADP => ATP + Pyruvate; rate law Hill Cooperativity; pH 7, 25 °C; concentration(ADP) 0.01 M, concentration(ATP) 0.0234 M, S_half(Phosphoenolpyruvate) 0.017 ± 0.000748 M, Hill coefficient(Phosphoenolpyruvate) 1.88 ± 0.113, concentration(Phosphoenolpyruvate) 0 to 0.03 M, Vmax 0.001433 ± 0.0001032 katal g^-1
  Phosphoenolpyruvate + ADP => ATP + Pyruvate; rate law Hill Cooperativity; pH 7, 25 °C; concentration(Phosphoenolpyruvate) 0 to 0.03 M, concentration(ADP) 0.01 M, S_half(Phosphoenolpyruvate) 0.024 ± 0.00432 M, concentration(ATP) 0.0296 M, Hill coefficient(Phosphoenolpyruvate) 1.62 ± 0.324, Vmax 0.0011 ± 7.7e-05 katal g^-1
  Phosphoenolpyruvate + ADP => Pyruvate + ATP; rate law Hill Cooperativity; pH 7, 25 °C; Hill coefficient(Phosphoenolpyruvate) 1.43 ± 0.286, concentration(ATP) 0.0389 M, concentration(ADP) 0.01 M, Vmax 0.0008333 ± 0.0001667 katal g^-1, concentration(Phosphoenolpyruvate) 0 to 0.03 M, S_half(Phosphoenolpyruvate) 0.03 ± 0.0045 M
  Phosphoenolpyruvate + ADP => Pyruvate + ATP; rate law Hill Cooperativity; pH 7, 25 °C; concentration(Phosphoenolpyruvate) 0 to 0.03 M, S_half(Phosphoenolpyruvate) 0.042 ± 0.0084 M, concentration(ADP) 0.01 M, Hill coefficient(Phosphoenolpyruvate) 1.1 ± 0.22, concentration(ATP) 0.0435 M, Vmax 0.0008333 ± 0.0001667 katal g^-1
  Phosphoenolpyruvate + ADP => ATP + Pyruvate; activated by Fructose 1,6-bisphosphate; pH 7, 22 °C; Hill coefficient(Fructose 1,6-bisphosphate) 1.17 ± 0.033, Kd(Fructose 1,6-bisphosphate) 0.000138 ± 7e-06 M, concentration(Phosphoenolpyruvate) 0.018 M, concentration(unknown compound) 7.2 mg/ml
  Phosphoenolpyruvate + ADP => ATP + Pyruvate; activated by Fructose 1,6-bisphosphate; pH 7, 22 °C; Hill coefficient(Fructose 1,6-bisphosphate) 1.16 ± 0.031, concentration(unknown compound) 8.5 mg/ml, concentration(Phosphoenolpyruvate) 0.018 M, Kd(Fructose 1,6-bisphosphate) 0.000109 ± 6e-06 M
  ADP + Phosphoenolpyruvate => Pyruvate + ATP; activated by Fructose 1,6-bisphosphate; pH 7, 22 °C; concentration(unknown compound) 17 mg/ml, Kd(Fructose 1,6-bisphosphate) 0.000115 ± 8e-06 M, concentration(Phosphoenolpyruvate) 0.018 M, Hill coefficient(Fructose 1,6-bisphosphate) 1.23 ± 0.046
  Phosphoenolpyruvate + ADP => Pyruvate + ATP; activated by Fructose 1,6-bisphosphate; pH 7, 22 °C; concentration(Phosphoenolpyruvate) 0.017 M, Kd(Fructose 1,6-bisphosphate) 9.1e-05 ± 2e-06 M, concentration(unknown compound) 17 mg/ml, Hill coefficient(Fructose 1,6-bisphosphate) 1.26 ± 0.015
  ADP + Phosphoenolpyruvate => ATP + Pyruvate; activated by Fructose 1,6-bisphosphate; pH 7, 22 °C; Kd(Fructose 1,6-bisphosphate) 0.000176 ± 7e-06 M, concentration(unknown compound) 18 mg/ml, Hill coefficient(Fructose 1,6-bisphosphate) 1.35 ± 0.031, concentration(Phosphoenolpyruvate) 0.0084 M
  Phosphoenolpyruvate + ADP => ATP + Pyruvate; activated by Fructose 1,6-bisphosphate; pH 7, 22 °C; concentration(unknown compound) 19 mg/ml, concentration(Phosphoenolpyruvate) 0.0043 M, Hill coefficient(Fructose 1,6-bisphosphate) 1.38 ± 0.062, Kd(Fructose 1,6-bisphosphate) 0.000823 ± 8.1e-05 M
  ADP + Phosphoenolpyruvate => Pyruvate + ATP; activated by Fructose 1,6-bisphosphate; pH 7, 22 °C; concentration(Phosphoenolpyruvate) 0.031 M, concentration(unknown compound) 11 mg/ml, Hill coefficient(Fructose 1,6-bisphosphate) 1.02 ± 0.031, Kd(Fructose 1,6-bisphosphate) 0.000531 ± 4.1e-05 M
  ADP + Phosphoenolpyruvate => ATP + Pyruvate; activated by Fructose 1,6-bisphosphate; pH 7, 22 °C; concentration(unknown compound) 15 mg/ml, Kd(Fructose 1,6-bisphosphate) 0.000187 ± 6e-06 M, concentration(Phosphoenolpyruvate) 0.033 M, Hill coefficient(Fructose 1,6-bisphosphate) 1.49 ± 0.025
Schistosoma mansoni: pyruvate kinase (EC 2.7.1.40). Source: Enzymatic differences between hycanthone-resistant and sensitive strains of Schistosoma mansoni (PMID 2957147).
  Phosphoenolpyruvate + ADP => ATP + Pyruvate; inhibited by Hycanthone; rate law Noncompetitive inhibition; Km(Phosphoenolpyruvate) 0.00057 M
  Phosphoenolpyruvate + ADP => Pyruvate + ATP; inhibited by Hycanthone; rate law Noncompetitive inhibition; Km(Phosphoenolpyruvate) 0.00078 M
  ADP + Phosphoenolpyruvate => Pyruvate + ATP; inhibited by Hycanthone; rate law Noncompetitive inhibition; Km(ADP) 0.00019 M
  ADP + Phosphoenolpyruvate => Pyruvate + ATP; inhibited by Hycanthone; rate law Noncompetitive inhibition; Km(ADP) 0.00029 M
  ADP + Phosphoenolpyruvate => Pyruvate + ATP; inhibited by Hycanthone; rate law Hill Cooperativity; Hill constant(Phosphoenolpyruvate) 0.0022 M, Hill coefficient(Phosphoenolpyruvate) 3.4
  ADP + Phosphoenolpyruvate => ATP + Pyruvate; inhibited by Hycanthone; rate law Hill Cooperativity; Hill coefficient(Phosphoenolpyruvate) 2.7, Hill constant(Phosphoenolpyruvate) 0.0045 M
Spinacia oleracea: pyruvate kinase (EC 2.7.1.40).
  ADP + Phosphoenolpyruvate => Pyruvate + ATP; rate law Hyperbolic; pH 7.1, 25 °C; concentration(K+) 0.05 M, concentration(Phosphoenolpyruvate) 0 to 0.001 M, Km(Phosphoenolpyruvate) 3.8e-05 ± 4e-06 M, concentration(ADP) 0.0016 M, concentration(Mg2+) 0.015 M
  ADP + Phosphoenolpyruvate => Pyruvate + ATP; rate law Hyperbolic; pH 7.1, 25 °C; concentration(Phosphoenolpyruvate) 0 to 0.001 M, Km(Phosphoenolpyruvate) 4.5e-05 ± 8e-06 M, concentration(K+) 0.05 M, concentration(Mg2+) 0.015 M, concentration(ADP) 0.0016 M
  ADP + Phosphoenolpyruvate => ATP + Pyruvate; rate law Hyperbolic; pH 7.1, 25 °C; Km(ADP) 0.000101 ± 1.9e-05 M, concentration(Mg2+) 0.015 M, concentration(K+) 0.05 M, concentration(Phosphoenolpyruvate) 0.001 M, concentration(ADP) 0 to 0.0016 M
  ADP + Phosphoenolpyruvate => ATP + Pyruvate; rate law Hyperbolic; pH 7.1, 25 °C; concentration(Phosphoenolpyruvate) 0.001 M, concentration(ADP) 0 to 0.0016 M, concentration(K+) 0.05 M, concentration(Mg2+) 0.015 M, Km(ADP) 0.000114 ± 1.1e-05 M
  ADP + Phosphoenolpyruvate => Pyruvate + ATP; rate law Competitive inhibition; pH 7.1, 25 °C; concentration(K+) 0.05 M, Ki(Oxalate) 0.0003 M, concentration(Mg2+) 0.015 M
  Phosphoenolpyruvate + ADP => Pyruvate + ATP; rate law Competitive inhibition; pH 7.1, 25 °C; concentration(Mg2+) 0.015 M, Ki(Oxalate) 0.00027 M, concentration(Phosphoenolpyruvate) 4e-05 to 0.001 M, concentration(K+) 0.05 M, concentration(Oxalate) 0 to 0.001 M
  Phosphoenolpyruvate + ADP => ATP + Pyruvate; rate law Competitive inhibition; pH 7.1, 25 °C; Ki(Glutamate) 0.005 M, concentration(Mg2+) 0.015 M, concentration(K+) 0.05 M
  ADP + Phosphoenolpyruvate => Pyruvate + ATP; rate law Mixed inhibition; pH 7.1, 25 °C; concentration(Glutamate) 0 to 0.005 M, concentration(Phosphoenolpyruvate) 4e-05 to 0.001 M, Ki(Glutamate) 0.00068 M, concentration(K+) 0.05 M, concentration(Mg2+) 0.015 M
  ADP + Phosphoenolpyruvate => ATP + Pyruvate; rate law Hyperbolic; pH 7.1, 25 °C; concentration(Mg2+) 0 to 0.015 M, Km(Mg2+) 0.0002 ± 5e-05 M, concentration(Phosphoenolpyruvate) 0.001 M, concentration(ADP) 0.0016 M, concentration(K+) 0.05 M
  Phosphoenolpyruvate + ADP => Pyruvate + ATP; rate law Hyperbolic; pH 7.1, 25 °C; concentration(K+) 0.05 M, concentration(Phosphoenolpyruvate) 0.001 M, concentration(Mg2+) 0 to 0.015 M, concentration(ADP) 0.0016 M, Km(Mg2+) 0.0004 ± 5e-05 M
  Phosphoenolpyruvate + ADP => Pyruvate + ATP; rate law Hyperbolic; pH 7.1, 25 °C; concentration(Mg2+) 0.015 M, Km(K+) 0.0011 ± 0.0002 M, concentration(K+) 0 to 0.05 M, concentration(Phosphoenolpyruvate) 0.001 M, concentration(ADP) 0.0016 M
  ADP + Phosphoenolpyruvate => Pyruvate + ATP; rate law Hyperbolic; pH 7.1, 25 °C; concentration(K+) 0 to 0.05 M, concentration(Mg2+) 0.015 M, concentration(ADP) 0.0016 M, concentration(Phosphoenolpyruvate) 0.001 M, Km(K+) 0.0022 ± 0.0004 M
  ADP + Phosphoenolpyruvate => ATP + Pyruvate; rate law Competitive inhibition; pH 7.1, 25 °C; concentration(K+) 0.05 M, concentration(Phosphoenolpyruvate) 4e-05 to 0.001 M, Ki(Citrate) 0.0012 M, concentration(Mg2+) 0.015 M, concentration(Citrate) 0 to 0.01 M
  Phosphoenolpyruvate + ADP => Pyruvate + ATP; rate law Activation; pH 7.1, 25 °C; concentration(K+) 0.05 M, concentration(Mg2+) 0.015 M, Activation constant(Aspartate) 5e-05 M
Streptococcus mutans: pyruvate kinase (EC 2.7.1.40).
  ADP + Phosphoenolpyruvate => Pyruvate + ATP; rate law Hill Cooperativity; pH 7.5; concentration(unknown compound) 0.00012 mg/ml, Vmax 0.001067 katal g^-1, concentration(Glucose 6-phosphate) 0.0001 M, concentration(ADP) 0.0015 M, concentration(Phosphoenolpyruvate) 0.001 M, Hill coefficient(Phosphoenolpyruvate) 1.7, S_half(Phosphoenolpyruvate) 0.00065 M
  Phosphoenolpyruvate + ADP => ATP + Pyruvate; pH 7, 25 °C; concentration(Phosphoenolpyruvate) 0.001 M, concentration(ADP) 0.001 M, concentration(Glucose 6-phosphate) 0 to 0.0005 M, concentration(Phosphate) 0.0004 M, Hill coefficient(Glucose 6-phosphate) 2.3, S_half(Glucose 6-phosphate) 5.3e-05 M
  ADP + Phosphoenolpyruvate => Pyruvate + ATP; pH 7, 25 °C; concentration(ADP) 0.001 M, Km(Phosphoenolpyruvate) 0.00019 M, concentration(Glucose 6-phosphate) 0.0004 M
Streptococcus mutans: pyruvate kinase (EC 2.7.1.40). Source: Glucose-6-phosphate-dependent pyruvate kinase in Streptococcus mutans (PMID 240810).
  Phosphoenolpyruvate + ADP => ATP + Pyruvate; inhibited by Phosphate; cofactor Glucose 6-phosphate; pH 7, 25 °C; S_half(Glucose 6-phosphate) 0.00026 M, Hill coefficient(Glucose 6-phosphate) 2.8, concentration(ADP) 0.001 M, concentration(Phosphoenolpyruvate) 0.001 M, concentration(Phosphate) 0.0044 M, concentration(Glucose 6-phosphate) 0 to 0.0005 M
  ADP + Phosphoenolpyruvate => ATP + Pyruvate; cofactor Glucose 6-phosphate; pH 7, 25 °C; concentration(Glucose 6-phosphate) 0.0004 M, Km(ADP) 0.00038 M, concentration(Phosphoenolpyruvate) 0.001 M
Streptococcus mutans: pyruvate kinase (EC 2.7.1.40). Source: Purification and properties of pyruvate kinase from Streptococcus mutans (PMID 7054143).
  Phosphoenolpyruvate + ADP => Pyruvate + ATP; activated by Glucose 6-phosphate; rate law Hill Cooperativity; pH 7.5; concentration(unknown compound) 0.00012 mg/ml, concentration(Phosphoenolpyruvate) 0.001 M, Hill coefficient(Phosphoenolpyruvate) 2.3, Vmax 0.00065 katal g^-1, concentration(Glucose 6-phosphate) 5e-05 M, concentration(ADP) 0.0015 M, S_half(Phosphoenolpyruvate) 0.0011 M
  Phosphoenolpyruvate + ADP => ATP + Pyruvate; activated by Glucose 6-phosphate; rate law Hill Cooperativity; pH 7.5; concentration(Phosphoenolpyruvate) 0.001 M, S_half(Phosphoenolpyruvate) 0.00022 M, concentration(ADP) 0.0015 M, Hill coefficient(Phosphoenolpyruvate) 1, concentration(Glucose 6-phosphate) 0.0005 M, Vmax 0.002083 katal g^-1, concentration(unknown compound) 0.00012 mg/ml
  Phosphoenolpyruvate + ADP => ATP + Pyruvate; activated by Glucose 6-phosphate; rate law Hill Cooperativity; pH 7.5; concentration(unknown compound) 0.00012 mg/ml, concentration(Glucose 6-phosphate) 5e-05 M, concentration(Phosphoenolpyruvate) 0.001 M, S_half(ADP) 0.001 M, Vmax 0.0002833 katal g^-1, concentration(ADP) 0.0015 M, Hill coefficient(ADP) 2.5
  Phosphoenolpyruvate + ADP => ATP + Pyruvate; activated by Glucose 6-phosphate; rate law Hill Cooperativity; pH 7.5; concentration(ADP) 0.0015 M, S_half(ADP) 0.00068 M, concentration(unknown compound) 0.00012 mg/ml, Vmax 0.0009167 katal g^-1, Hill coefficient(ADP) 1.4, concentration(Glucose 6-phosphate) 0.0001 M, concentration(Phosphoenolpyruvate) 0.001 M
  ADP + Phosphoenolpyruvate => Pyruvate + ATP; activated by Glucose 6-phosphate; rate law Hill Cooperativity; pH 7.5; S_half(ADP) 0.00039 M, concentration(ADP) 0.0015 M, Vmax 0.002 katal g^-1, concentration(unknown compound) 0.00012 mg/ml, Hill coefficient(ADP) 1, concentration(Glucose 6-phosphate) 0.0005 M, concentration(Phosphoenolpyruvate) 0.001 M
  Phosphoenolpyruvate + ADP => ATP + Pyruvate; activated by Glucose 6-phosphate; S_half(Glucose 6-phosphate) 4e-05 M, concentration(ADP) 0.001 M
  Phosphoenolpyruvate + ADP => Pyruvate + ATP; activated by Ribose 5-phosphate; concentration(ADP) 0.001 M, S_half(Ribose 5-phosphate) 0.00041 M
Streptococcus sanguis: pyruvate kinase (EC 2.7.1.40).
  Phosphoenolpyruvate + ADP => Pyruvate + ATP; rate law Hill Cooperativity; recombinant; pH 7.1; Hill coefficient(Phosphoenolpyruvate) 1, concentration(unknown compound) 0.00013 mg/ml, concentration(ADP) 0.003 M, S_half(Phosphoenolpyruvate) 0.00013 M, concentration(Fructose 1,6-bisphosphate) 0.0005 M, concentration(Phosphoenolpyruvate) 0 to 0.002 M, Vmax 0.002783 mol s^-1 g^-1
  Phosphoenolpyruvate + ADP => Pyruvate + ATP; rate law Hill Cooperativity; recombinant; pH 7.1; Hill coefficient(ADP) 1, concentration(unknown compound) 0.00013 mg/ml, concentration(Fructose 1,6-bisphosphate) 0.0005 M, S_half(ADP) 0.0003 M, Vmax 0.002867 mol s^-1 g^-1, concentration(Phosphoenolpyruvate) 0.002 M, concentration(ADP) 0 to 0.003 M
Streptococcus sanguis: pyruvate kinase (EC 2.7.1.40). Source: Purification and properties of pyruvate kinase from Streptococcus sanguis and activator specificity of pyruvate kinase from oral streptococci (PMID 6840832).
  ADP + Phosphoenolpyruvate => Pyruvate + ATP; rate law Hill Cooperativity; recombinant; pH 7.1; Hill coefficient(Phosphoenolpyruvate) 2.4, S_half(Phosphoenolpyruvate) 0.0009 M, concentration(ADP) 0.003 M, concentration(Phosphoenolpyruvate) 0 to 0.002 M, Vmax 0.002 mol s^-1 g^-1, concentration(unknown compound) 0.00013 mg/ml
  Phosphoenolpyruvate + ADP => Pyruvate + ATP; rate law Hill Cooperativity; recombinant; pH 7.1; Hill coefficient(ADP) 2.1, concentration(unknown compound) 0.00013 mg/ml, S_half(ADP) 0.0012 M, concentration(Phosphoenolpyruvate) 0.002 M, Vmax 0.002083 mol s^-1 g^-1, concentration(ADP) 0 to 0.003 M
Synechococcus elongatus: pyruvate kinase (EC 2.7.1.40).
  Phosphoenolpyruvate + ADP => ATP + Pyruvate; rate law Hill Cooperativity; pH 7.5, 24 °C; Vmax/Km(ADP) 38.3 katal M^-1 g^-1, concentration(ADP) 0 to 0.001 M, Hill coefficient(ADP) 1, Km(ADP) 9.4e-05 M, concentration(Phosphoenolpyruvate) 0.0025 M, Vmax 0.0036 katal g^-1
  Phosphoenolpyruvate + ADP => Pyruvate + ATP; rate law Hill Cooperativity; pH 7, 24 °C; concentration(ADP) 0.001 M, concentration(Phosphoenolpyruvate) 0 to 0.0025 M, Vmax/Km(Phosphoenolpyruvate) 6.983 katal M^-1 g^-1, Km(Phosphoenolpyruvate) 0.00054 M, Vmax 0.003767 katal g^-1, specific enz. activity 0.0037 mol s^-1 g^-1, Hill coefficient(Phosphoenolpyruvate) 12.6
  Phosphoenolpyruvate + ADP => Pyruvate + ATP; rate law Hill Cooperativity; pH 7.5, 24 °C; specific enz. activity 0.0037 mol s^-1 g^-1, Km(Phosphoenolpyruvate) 0.00045 M, Vmax/Km(Phosphoenolpyruvate) 7.783 katal M^-1 g^-1, concentration(Phosphoenolpyruvate) 0 to 0.0025 M, concentration(ADP) 0.001 M, Hill coefficient(Phosphoenolpyruvate) 2.8, Vmax 0.0035 katal g^-1
  Phosphoenolpyruvate + ADP => Pyruvate + ATP; rate law Hill Cooperativity; pH 7, 24 °C; Vmax/Km(ADP) 46.48 katal M^-1 g^-1, concentration(ADP) 0.001 M, concentration(Glycerol 3-phosphate) 0.001 M, Vmax 0.004183 katal g^-1, Hill coefficient(Phosphoenolpyruvate) 1, concentration(Phosphoenolpyruvate) 0 to 0.0025 M, Km(Phosphoenolpyruvate) 9e-05 M
  Phosphoenolpyruvate + ADP => Pyruvate + ATP; rate law Hill Cooperativity; pH 7, 24 °C; Vmax 0.003667 katal g^-1, Km(Phosphoenolpyruvate) 0.00078 M, concentration(ADP) 0.001 M, concentration(Phosphoenolpyruvate) 0 to 0.0025 M, Vmax/Km(ADP) 4.7 katal M^-1 g^-1, Hill coefficient(Phosphoenolpyruvate) 2.7, concentration(D-Fructose 1,6-bisphosphate) 0.0025 M
  Phosphoenolpyruvate + ADP => Pyruvate + ATP; rate law Hill Cooperativity; pH 7, 24 °C; Km(Phosphoenolpyruvate) 0.00075 M, concentration(ATP) 0.0005 M, concentration(Phosphoenolpyruvate) 0 to 0.0025 M, Vmax/Km(ADP) 4.717 katal M^-1 g^-1, concentration(ADP) 0.001 M, Hill coefficient(Phosphoenolpyruvate) 2.4, Vmax 0.003533 katal g^-1
  ADP + Phosphoenolpyruvate => Pyruvate + ATP; rate law Hill Cooperativity; pH 7, 24 °C; concentration(Mn2+) 0 to 0.03 M, Vmax/Km(ADP) 1.35 katal M^-1 g^-1, concentration(ADP) 0.001 M, Vmax 0.003083 katal g^-1, Km(Mn2+) 0.0043 M, Hill coefficient(Mn2+) 1, concentration(Phosphoenolpyruvate) 0.0025 M
Synechococcus elongatus: pyruvate kinase (EC 2.7.1.40). Source: Structural and regulatory properties of pyruvate kinase from the Cyanobacterium synechococcus PCC 6301 (PMID 11294847).
  Phosphoenolpyruvate + ADP => Pyruvate + ATP; rate law Hill Cooperativity; pH 7, 24 °C; Km(ADP) 9.5e-05 M, concentration(ADP) 0 to 0.001 M, specific enz. activity 0.0037 mol s^-1 g^-1, Vmax 0.003867 katal g^-1, concentration(Phosphoenolpyruvate) 0.0025 M, Vmax/Km(ADP) 40.7 katal M^-1 g^-1, Hill coefficient(ADP) 1
  ADP + Phosphoenolpyruvate => Pyruvate + ATP; activated by D-Ribulose 5-phosphate; rate law Hill Cooperativity; pH 7, 24 °C; concentration(Phosphoenolpyruvate) 0 to 0.0025 M, Hill coefficient(Phosphoenolpyruvate) 1.5, concentration(ADP) 0.001 M, Vmax 0.0041 katal g^-1, Km(Phosphoenolpyruvate) 0.00013 M, concentration(D-Ribulose 5-phosphate) 0.001 M, Vmax/Km(ADP) 31.53 katal M^-1 g^-1
  ADP + Phosphoenolpyruvate => Pyruvate + ATP; activated by D-Glucose 6-phosphate; rate law Hill Cooperativity; pH 7, 24 °C; Vmax 0.004133 katal g^-1, concentration(Phosphoenolpyruvate) 0 to 0.0025 M, concentration(ADP) 0.001 M, Vmax/Km(ADP) 55.85 katal M^-1 g^-1, concentration(D-Glucose 6-phosphate) 0.001 M, Hill coefficient(Phosphoenolpyruvate) 1, Km(Phosphoenolpyruvate) 7.4e-05 M
  ADP + Phosphoenolpyruvate => Pyruvate + ATP; activated by Citrate; rate law Hill Cooperativity; pH 7, 24 °C; Km(Phosphoenolpyruvate) 0.00076 M, Hill coefficient(Phosphoenolpyruvate) 2.5, concentration(Phosphoenolpyruvate) 0 to 0.0025 M, Vmax 0.0036 katal g^-1, concentration(ADP) 0.001 M, Vmax/Km(ADP) 4.733 katal M^-1 g^-1, concentration(Citrate) 0.0025 M
  Phosphoenolpyruvate + ADP => ATP + Pyruvate; activated by Phosphate; rate law Hill Cooperativity; pH 7, 24 °C; Km(Phosphoenolpyruvate) 0.0009 M, Vmax 0.003733 katal g^-1, concentration(Phosphate) 0.0025 M, concentration(Phosphoenolpyruvate) 0 to 0.0025 M, Vmax/Km(ADP) 4.15 katal M^-1 g^-1, concentration(ADP) 0.001 M, Hill coefficient(Phosphoenolpyruvate) 2.6
  ADP + Phosphoenolpyruvate => ATP + Pyruvate; cofactor Mg2+; rate law Hill Cooperativity; pH 7.5, 24 °C; concentration(Phosphoenolpyruvate) 0.0025 M, Vmax/Km(ADP) 1.883 katal M^-1 g^-1, Vmax 0.003583 katal g^-1, concentration(Mg2+) 0 to 0.03 M, Hill coefficient(Mg2+) 1.3, Km(Mg2+) 0.0019 M, concentration(ADP) 0.001 M
  Phosphoenolpyruvate + ADP => Pyruvate + ATP; cofactor Mn2+; rate law Hill Cooperativity; pH 7.5, 24 °C; Km(Mn2+) 0.0024 M, Hill coefficient(Mn2+) 1, concentration(ADP) 0.001 M, Vmax/Km(ADP) 1.233 katal M^-1 g^-1, concentration(Mn2+) 0 to 0.03 M, concentration(Phosphoenolpyruvate) 0.0025 M, Vmax 0.00295 katal g^-1
  ADP + Phosphoenolpyruvate => ATP + Pyruvate; cofactor Mg2+; rate law Hill Cooperativity; pH 7, 24 °C; concentration(Phosphoenolpyruvate) 0.0025 M, Hill coefficient(Mg2+) 1.5, Km(Mg2+) 0.0029 M, concentration(ADP) 0.001 M, Vmax/Km(ADP) 1.35 katal M^-1 g^-1, concentration(Mg2+) 0 to 0.03 M, Vmax 0.003933 katal g^-1
Toxoplasma gondii: pyruvate kinase (EC 2.7.1.40).
  ADP + Phosphoenolpyruvate => Pyruvate + ATP; rate law Hill Cooperativity; recombinant; pH 7.5, 22 °C; Vmax 7.333e-07 ± 1.333e-08 M s^-1, concentration(unknown compound) 0.001 mg/ml, S_half(Phosphoenolpyruvate) 0.00012 ± 8e-06 M, concentration(Glucose 6-phosphate) 0.001 M, concentration(Phosphoenolpyruvate) 1e-05 to 0.01 M, Hill coefficient(Phosphoenolpyruvate) 1.45 ± 0.11, concentration(ADP) 0.002 M
  Phosphoenolpyruvate + ADP => ATP + Pyruvate; rate law Hill Cooperativity; recombinant; pH 7.5, 22 °C; concentration(Phosphoenolpyruvate) 1e-05 to 0.01 M, Vmax 4.833e-07 ± 2.333e-08 M s^-1, concentration(ADP) 0.002 M, concentration(Glucose 1-phosphate) 0.001 M, concentration(unknown compound) 0.001 mg/ml, S_half(Phosphoenolpyruvate) 0.00047 ± 5.7e-05 M, Hill coefficient(Phosphoenolpyruvate) 1.61 ± 0.28
  ADP + Phosphoenolpyruvate => ATP + Pyruvate; rate law Hill Cooperativity; recombinant; pH 7.5, 22 °C; Vmax 7.333e-07 ± 4e-08 M s^-1, Hill coefficient(Phosphoenolpyruvate) 1.41 ± 0.22, concentration(Fructose 6-phosphate) 0.001 M, S_half(Phosphoenolpyruvate) 0.00075 ± 0.000104 M, concentration(ADP) 0.002 M, concentration(Phosphoenolpyruvate) 1e-05 to 0.01 M, concentration(unknown compound) 0.001 mg/ml
  ADP + Phosphoenolpyruvate => Pyruvate + ATP; rate law Hill Cooperativity; recombinant; pH 7.5, 22 °C; S_half(Phosphoenolpyruvate) 0.00058 ± 8.1e-05 M, Hill coefficient(Phosphoenolpyruvate) 1.56 ± 0.3, concentration(Fructose 1-phosphate) 0.001 M, concentration(Phosphoenolpyruvate) 1e-05 to 0.01 M, concentration(ADP) 0.002 M, Vmax 4.667e-07 ± 2.667e-08 M s^-1, concentration(unknown compound) 0.001 mg/ml
Toxoplasma gondii: pyruvate kinase (EC 2.7.1.40). Source: The crystal structure of Toxoplasma gondii pyruvate kinase 1 (PMID 20856875).
  Phosphoenolpyruvate + ADP => Pyruvate + ATP; rate law Hill Cooperativity; recombinant; pH 7.5, 22 °C; S_half(Phosphoenolpyruvate) 0.00075 ± 5.1e-05 M, Vmax 7e-07 ± 2e-08 M s^-1, concentration(unknown compound) 0.001 mg/ml, concentration(Phosphoenolpyruvate) 1e-05 to 0.01 M, Hill coefficient(Phosphoenolpyruvate) 1.71 ± 0.17, concentration(ADP) 0.002 M
  Phosphoenolpyruvate + ADP => ATP + Pyruvate; activated by Fructose 1,6-bisphosphate; rate law Hill Cooperativity; recombinant; pH 7.5, 22 °C; S_half(Phosphoenolpyruvate) 0.00055 ± 4.4e-05 M, concentration(ADP) 0.002 M, concentration(Fructose 1,6-bisphosphate) 0.001 M, Vmax 9.167e-07 ± 3e-08 M s^-1, concentration(Phosphoenolpyruvate) 1e-05 to 0.01 M, concentration(unknown compound) 0.001 mg/ml, Hill coefficient(Phosphoenolpyruvate) 1.69 ± 0.19
  Phosphoenolpyruvate + ADP => Pyruvate + ATP; activated by D-Ribose 1,5-bisphosphate; rate law Hill Cooperativity; recombinant; pH 7.5, 22 °C; Hill coefficient(Phosphoenolpyruvate) 1.69 ± 0.19, concentration(Phosphoenolpyruvate) 1e-05 to 0.01 M, concentration(D-Ribose 1,5-bisphosphate) 0.001 M, Vmax 6.333e-07 ± 2.333e-08 M s^-1, concentration(unknown compound) 0.001 mg/ml, concentration(ADP) 0.002 M, S_half(Phosphoenolpyruvate) 0.0005 ± 4.9e-05 M